MNXR164090: reaction in the MetaNetX namespace

Reaction: orsellinoyl-[pks] + Echinocidin B = a holo acp domain within a [polyketide synthase] + melleolide F
Mass and charge balanced.
Compounds:
- orsellinoyl-[pks] (MNXM1563194; metacycM:orsellinoyl-PKS), C22H31N3O11PS*2, charge -1, SMILES [*]N[C@@H](COP(=O)([O-])OCC(C)(C)[C@@H](O)C(=O)NCCC(=O)NCCSC(=O)C1=C(O)C=C(O)C=C1C)C([*])=O
- Echinocidin B (MNXM818528; chebi:218537), C15H24O3, charge 0, SMILES CC1(C)C[C@H]2C=C(CO)[C@]3(O)[C@H](O)C[C@]3(C)[C@H]2C1
- a holo acp domain within a [polyketide synthase] (MNXM3339; metacycM:Polyketide-ACP-Proteins), C14H25N3O8PS*2, charge -1, SMILES [*]N[C@@H](COP(=O)([O-])OCC(C)(C)[C@@H](O)C(=O)NCCC(=O)NCCS)C([*])=O
- melleolide F (MNXM818526; chebi:167712), C23H30O6, charge 0, SMILES CC1=CC(O)=CC(O)=C1C(=O)O[C@@H]1C[C@]2(C)[C@H]3CC(C)(C)C[C@H]3C=C(CO)[C@]12O

The same reaction in each source database:
- MetaCyc RXN-18829: orsellinoyl-[pks] + 1,4,5-trihydroxy-Delta2,3-protoilludene => melleolide F + a holo acp domain within a [polyketide synthase]
